EC 6.2.1.14: 6-carboxyhexanoate-CoA ligase (BRENDA)
Reaction: ATP + 6-Carboxyhexanoate + CoA = AMP + diphosphate + 6-carboxyhexanoyl-CoA
Class: 6-carboxyhexanoate-CoA ligase
KEGG pathways: Biotin metabolism; Microbial metabolism in diverse environments
MetaCyc pathways: 6-gingerol analog biosynthesis (engineered); 8-amino-7-oxononanoate biosynthesis III; octane oxidation
BRENDA pathways: octane oxidation

Protein in Bacillus subtilis: weak activity [Izumi 1972, Izumi 1974, Bower 1996]; bioW (P53559) [Manandhar 2017, Wang 2017]
Reaction and mechanism in Bacillus subtilis: ATP + 6-carboxyhexanoate + CoA = AMP + diphosphate + 6-carboxyhexanoyl-CoA (strutcure-function analysis) [Wang 2017]
Natural substrates and products in Bacillus subtilis: ATP + heptanedioate + CoA -> ? [Izumi 1974]; ATP + heptanedioate + CoA -> ? (first enzyme of biotin biosynthesis pathway) [Bower 1996]; ATP + 6-carboxyhexanoate + CoA -> AMP + diphosphate + 6-carboxyhexanoyl-CoA [Manandhar 2017, Wang 2017]
Substrates and products in Bacillus subtilis: ATP + heptanedioate + CoA -> AMP + diphosphate + heptanedioyl-CoA (product: heptanedioyl-CoA i.e. pimelyl-CoA) [Izumi 1972, Izumi 1974]; ATP + 6-carboxyhexanoate + CoA -> AMP + diphosphate + 6-carboxyhexanoyl-CoA (best substrate) [Wang 2017]; ATP + adipate + CoA -> AMP + diphosphate + adipyl-CoA [Wang 2017]; ATP + azelate + CoA -> AMP + diphosphate + azelayl-CoA [Wang 2017]; ATP + glutarate + CoA -> AMP + diphosphate + glutaryl-CoA [Wang 2017]; ATP + heptanoate + CoA -> AMP + diphosphate + heptanoyl-CoA [Wang 2017]; ATP + octanoate + CoA -> AMP + diphosphate + octanoyl-CoA [Wang 2017]; ATP + suberate + CoA -> AMP + diphosphate + suberyl-CoA [Wang 2017]; using the pimeloyl-CoA synthetase adenylation fold to synthesize fatty acid thioesters. Azelaic acid is a poor substrate for BioW, substrate specificity and binding structures, overview [Wang 2017]
Cofactors in Bacillus subtilis: ATP [Manandhar 2017, Wang 2017]
Metals and ions in Bacillus subtilis: Mg2+ (required) [Manandhar 2017, Wang 2017]
KM in Bacillus subtilis: Michaelis-Menten enzyme kinetics, recombinant enzyme [Wang 2017]; 0.0705 mM for 6-Carboxyhexanoate (pH and temperature not specified in the publication) [Wang 2017]; 0.2293 mM for CoA (pH and temperature not specified in the publication) [Wang 2017]; 0.2996 mM for ATP (pH and temperature not specified in the publication) [Wang 2017]; 0.4794 mM for Octanoate (mutant Y211F, pH and temperature not specified in the publication) [Wang 2017]; 0.529 mM for Heptanoate (mutant Y211F, pH and temperature not specified in the publication) [Wang 2017]
kcat in Bacillus subtilis: 0.0001 s-1 for azelate (pH and temperature not specified in the publication) [Wang 2017]; 0.0038 s-1 for suberate (pH and temperature not specified in the publication) [Wang 2017]; 0.0051 s-1 for Glutarate (pH and temperature not specified in the publication) [Wang 2017]; 0.0066 s-1 for adipate (pH and temperature not specified in the publication) [Wang 2017]; 0.008 s-1 for Octanoate (mutant Y211F, pH and temperature not specified in the publication) [Wang 2017]; 0.012 s-1 for Heptanoate (mutant Y211F, pH and temperature not specified in the publication) [Wang 2017]; 0.44 s-1 for ATP (pH and temperature not specified in the publication) [Wang 2017]; 0.48 s-1 for 6-Carboxyhexanoate (pH and temperature not specified in the publication) [Wang 2017]; 0.87 s-1 for CoA (pH and temperature not specified in the publication) [Wang 2017]
Function in Bacillus subtilis: evolution (the biotin pathway genes responsible for pimelate moiety synthesis vary widely among bacteria whereas the ring synthesis genes are highly conserved. 6-Carboxyhexanoate-CoA ligase is essential in Bacillus subtilis, encoded by gene bioW, while it is not in Escherchia coli) [Manandhar 2017]; malfunction (deletion of bioW causes a biotin auxotrophic phenotype whereas deletion of bioI does not. Growth phenotypes of Bacillus subtilis bioW and bioI mutant strains, biotin auxotrophy due to bioW inactivation, overview) [Manandhar 2017]; metabolism (the enzyme catalyzes the first committed step of biotin biosynthesis, overview. The biotin pathway genes responsible for pimelate moiety synthesis vary widely among bacteria whereas the ring synthesis genes are highly conserved. Bacillus subtilis seems to have redundant genes, bioI and bioW, for generation of the pimelate intermediate. Pimelic acid originating from fatty acid synthesis pathway is a bona fide precursor of biotin in Bacillus subtilis. Synthesis of pimelate depends on fatty acid synthesis in Bacillus subtilis) [Manandhar 2017]; physiological function (BioW is a pimeloyl-CoA synthetase that converts pimelic acid to pimeloyl-CoA. The essentiality of BioW for biotin synthesis indicates that the free form of pimelic acid is an intermediate in biotin synthesis. Bacillus subtilis has redundant genes, bioI and bioW, for generation of the pimelate intermediate. Expression of either Bacillus subtilis BioW or BioI bypasses the biotin auxotrophy of an Escherichia coli DELTAbioC DELTAbioH mutant strain SLT25) [Manandhar 2017]; residues controlling substrate binding and catalysis include Tyr199, Tyr211, Arg213 and Arg227 [Wang 2017]; physiological function (biotin is an essential vitamin in plants and mammals, functioning as the carbon dioxide carrier within central lipid metabolism. Bacterial pimeloyl-CoA synthetase (BioW) acts as a highly specific substrate-selection gate, ensuring the integrity of the carbon chain in biotin synthesis. BioW catalyzes the condensation of pimelic acid (C7 dicarboxylic acid) with CoASH in an ATP-dependent manner to form pimeloyl-CoA, the first dedicated biotin building block) [Wang 2017]
Source tissue in Bacillus subtilis: Bacillus subtilis cannot grow on acetate as sole carbon source [Manandhar 2017]
Variants in Bacillus subtilis: deletion of the chromosomal bioW through single crossover recombination by integration of recombinant vector pMUTIN4 blocks growth in biotin-free minimal media, growth phenotypes of Bacillus subtilis bioW and bioI mutant strains, overview. Expression of bioW from the Phyper-spank promoter of vector pDR111 inserted at an ectopic site (the amyE locus) restores growth only when promoter activity is induced with IPTG, biotin auxotrophy due to bioW inactivation. Bacillus subtilis strain BI274 has an engineered bio operon driven by a phage SP01 promoter resulting in overproduction of biotin [Manandhar 2017]; R213A (site-directed mutagenesis, almost inactive mutant) [Wang 2017]; R227E (site-directed mutagenesis, the mutant shows a turnover with the natural substrate pimelic acid that is reduced by around 25fold to about 4% activity remaining compared to the wild-type) [Wang 2017]; R227K (site-directed mutagenesis, the mutant shows a turnover with the natural substrate pimelic acid that is reduced by around 25fold to about 4% activity remaining compared to the wild-type) [Wang 2017]; Y199F (site-directed mutagenesis, the mutant retains 55% activity compared to wild-type, the Y199F mutant is inactive with heptanoic acid and octanoic acid, the Y199F mutant displayed a twofold greater activity with pimelic acid but no improvement with azelaic acid compared to wild-type) [Wang 2017]; Y211F (site-directed mutagenesis, almost inactive mutant) [Wang 2017]; Y211F (site-directed mutagenesis, the mutant displays activity with both monocarboxylic acid substrates, heptanoic acid and octanoic acid, the Y211F mutant displays about 4fold increased activity with the suberic acid substrate and 3fold increased activity with the azelaic acid substrate relative to the wild-type BioW. The mutant enzymes is also active with 7-bromoheptanoic acid, 7-aminoheptanoic acid, 6-methylheptanoic acid, 7-phenylheptanoic acid, and 7-octenoic acid, but not with 7-aminoheptanoic acid) [Wang 2017]; Y211F (site-directed mutagenesis, the mutant retains 36% activity compared to wild-type) [Wang 2017]
Subunits in Bacillus subtilis: homodimer (secondary and tertiary structure determination and analysis of BioW, overview) [Wang 2017]
Crystal structure in Bacillus subtilis: purified K2PtCl4-pimeloyl-adenylate-diphosphate complex, pimelic acid-CoASH complex, pimeloyl-adenylate-diphosphate, and AMP-PNP-pimelic acid complexes, X-ray diffraction structure determination and analysis at 2.04-2.44 A resolution [Wang 2017]
Cloning in Bacillus subtilis: gene bioW, encoded in the bio gene cluster, recombinant expression in and complementation of Escherichia coli DELTAbioC DELTA bioH mutant strain STL25, a derivative of strain MG1655 [Manandhar 2017]; gene bioW, sequence comparisons, recombinant expression of His6-tagged enzyme in Escherichia coli [Wang 2017]
Purification in Bacillus subtilis: recombinant His6-tagged enzyme by nickel affinity chromatography, removal of the tag by TEV protease, another step of nickel affinity chromatography, and gel filtration, to homogeneity [Wang 2017]
Names used in Bacillus subtilis: BioW [Manandhar 2017, Wang 2017]; Pimeloyl-CoA synthetase [Manandhar 2017, Wang 2017]

Protein in Aquifex aeolicus: bioW (O67575) [Estrada 2017]
Natural substrates and products in Aquifex aeolicus: ATP + 6-carboxyhexanoate + CoA -> AMP + diphosphate + 6-carboxyhexanoyl-CoA [Estrada 2017]
Cofactors in Aquifex aeolicus: ATP [Estrada 2017]
Metals and ions in Aquifex aeolicus: Mg2+ (required) [Estrada 2017]
KM in Aquifex aeolicus: kinetics [Estrada 2017]; 0.0107 mM for 6-Carboxyhexanoate (pH 7.0, 37°C) [Estrada 2017]
kcat in Aquifex aeolicus: 7.45 s-1 for 6-Carboxyhexanoate (pH 7.0, 37°C) [Estrada 2017]
Function in Aquifex aeolicus: evolution (Aquifex aeolicus BioW represents a distinct protein fold within the superfamily of adenylating enzymes) [Estrada 2017]; malfunction (BioW activity to hydrolyze adenylates of noncognate substrates can be abolished by mutation of a single residue, R159A) [Estrada 2017]; substrate-bound structures are determined to identify the enzyme active site and elucidate the mechanistic strategy for conjugating CoA to the seven-carbon alpha,omega-dicarboxylate pimelate, a biotin precursor. Proper position of reactive groups for the two half-reactions is achieved solely through movements of active site residues as confirmed by site-directed mutational analysis. The ability of BioW to hydrolyze adenylates of noncognate substrates is reminiscent of pre-transfer proofreading observed in some tRNA synthetases. BioW can carry out three different biologically prevalent chemical reactions (adenylation, thioesterification, and proofreading) in the context of another protein fold. The movement of Arg159, which serves to position this residue to assist in thioester formation, is reminiscent of the domain movement in acetyl-CoA synthetase that positions a catalytic lysine important for adenylation away from the active site to facilitate thioester formation [Estrada 2017]
Variants in Aquifex aeolicus: H16A (site-directed mutagenesis, the mutant variant displays only a modest 20% loss in activity relative to the wild-type, reflecting the importance of these other interacting residues in stabilizing CoA binding) [Estrada 2017]; R159A (site-directed mutagenesis, the activity to hydrolyze adenylates of noncognate substrates is abolished in the mutant. The R159A variant can no longer proofread, but the enzyme still retains ligase activity and can catalyze the formation of pimeloyl-CoA, the mutant demonstrates a notable reduction in turnover, which is in line with the function of the residue in forming the exterior wall of the pimelate-binding cavity) [Estrada 2017]; R201A (site-directed mutagenesis, the mutation has little effect on product formation) [Estrada 2017]; R215A (site-directed mutagenesis, the mutant demonstrates a substantial reduction in product formation) [Estrada 2017]; S182A (site-directed mutagenesis, the mutant demonstrates a substantial reduction in product formation) [Estrada 2017]; Y187A (site-directed mutagenesis, the mutant demonstrates a notable reduction in turnover, which is in line with the function of the residue in forming the exterior wall of the pimelate-binding cavity) [Estrada 2017]; Y199A (site-directed mutagenesis, the mutation has little effect on product formation) [Estrada 2017]
Subunits in Aquifex aeolicus: primary sequence analysis [Estrada 2017]
pH optimum in Aquifex aeolicus: 7 (assay at) [Estrada 2017]
Temperature optimum in Aquifex aeolicus: 37 °C (assay at) [Estrada 2017]
Stability in Aquifex aeolicus: propensity of the purified recombinant enzyme to precipitate and by the loss of activity upon prolonged incubation [Estrada 2017]
Crystal structure in Aquifex aeolicus: crystal structure determination and analysis of free wild-type AaBioW, selenomethinonine-labeled AaBioW with pimelate, AaBioW with AMP-CPP-Mg2+-pimelate, and AaBioW with CoA-AMP [Estrada 2017]
Cloning in Aquifex aeolicus: gene bioW, recombinant expression of His-tagged wild-type and mutant enzymes in Escherichia coli strain Rosetta2 (DE3) [Estrada 2017]
Purification in Aquifex aeolicus: recombinant His-tagged wild-type and mutant enzymes from Escherichia coli strain Rosetta2 (DE3) by nickel affinity chromatography, tag cleavage through thrombin, and gel filtration [Estrada 2017]
Names used in Aquifex aeolicus: AaBioW [Estrada 2017]; BioW [Estrada 2017]; Pimeloyl-CoA synthetase [Estrada 2017]

Protein in Priestia megaterium: studied in [Izumi 1972, Izumi 1974]
Natural substrates and products in Priestia megaterium: ATP + heptanedioate + CoA -> ? (enzyme is responsible for the first step in biotin biosynthesis by microorganisms) [Izumi 1974]
Substrates and products in Priestia megaterium: ATP + heptanedioate + CoA -> AMP + diphosphate + heptanedioyl-CoA (product: heptanedioyl-CoA i.e. pimelyl-CoA) [Izumi 1972, Izumi 1974]; ADP + heptanedioate + CoA -> AMP + phosphate + heptanedioyl-CoA (85% of the activity relative to ATP) [Izumi 1974]
Metals and ions in Priestia megaterium: Mg2+ (required) [Izumi 1972, Izumi 1974]; Mg2+ (inhibition above 10 mM) [Izumi 1974]; Mg2+ (Km: 1.5 mM) [Izumi 1974]; Mn2+ (activates with 50% higher efficiency than Mg2+) [Izumi 1974]
Inhibitors (-) in Priestia megaterium: 1,10-phenanthroline [Izumi 1974]; 2,2'-dipyridyl [Izumi 1974]; Al3+ [Izumi 1974]; EDTA [Izumi 1974]; Fe2+ [Izumi 1974]; Fe3+ [Izumi 1974]; iodoacetic acid [Izumi 1974]; Mg2+ (inhibition above 10 mM, requirement at lower concentrations) [Izumi 1974]; p-chloromercuribenzoate [Izumi 1974]
KM in Priestia megaterium: 0.27 mM for heptanedioate [Izumi 1974]; 0.55 mM for CoA [Izumi 1974]; 1.5 mM for ATP [Izumi 1974]
pH optimum in Priestia megaterium: 8 (Tris-HCl buffer) [Izumi 1974]
Temperature optimum in Priestia megaterium: 32 °C [Izumi 1974]
Temperature range in Priestia megaterium: 15-52 °C (15°C: about 50% of maximal activity, 52°C: about 15% of maximal activity) [Izumi 1974]
Purification in Priestia megaterium: partial [Izumi 1974]

Protein in Lysinibacillus sphaericus: weak [Izumi 1972, Izumi 1974]; expressed in an overproducing Escherichia coli strain C268 [Ploux 1992]
Substrates and products in Lysinibacillus sphaericus: ATP + heptanedioate + CoA -> AMP + diphosphate + heptanedioyl-CoA (product: heptanedioyl-CoA i.e. pimelyl-CoA) [Izumi 1972, Izumi 1974, Ploux 1992]; ATP + 6-carboxyhexanoate + CoA -> AMP + diphosphate + 6-carboxyhexanoyl-CoA [Ploux 1992]
Metals and ions in Lysinibacillus sphaericus: Mg2+ (required) [Izumi 1972, Izumi 1974, Ploux 1992]; Mg2+ (inhibition above 10 mM) [Izumi 1974, Ploux 1992]; Mn2+ [Izumi 1974]; Co2+ (32% of the activation relative to Mg2+) [Ploux 1992]; Mg2+ (Km: 2.3 mM) [Ploux 1992]; Mn2+ (73% of the activation relative to Mg2+) [Ploux 1992]
Inhibitors (-) in Lysinibacillus sphaericus: 1,10-phenanthroline [Izumi 1974, Ploux 1992]; EDTA [Izumi 1974, Ploux 1992]; Mg2+ (inhibition above 10 mM, requirement at lower concentrations) [Izumi 1974, Ploux 1992]
KM in Lysinibacillus sphaericus: 0.033 mM for CoA [Ploux 1992]; 0.145 mM for heptanedioate [Ploux 1992]; 0.17 mM for MgATP2- [Ploux 1992]
Specific activity in Lysinibacillus sphaericus: 1 µmol/min/mg [Ploux 1992]
Subunits in Lysinibacillus sphaericus: dimer (2 * 28000, SDS-PAGE) [Ploux 1992]
Molecular weight in Lysinibacillus sphaericus: 28000 Da (2 * 28000, SDS-PAGE) [Ploux 1992]; 60000 Da (gel filtration) [Ploux 1992]
pH optimum in Lysinibacillus sphaericus: 8.5-9 [Ploux 1992]
pH range in Lysinibacillus sphaericus: 8-9.5 (8: about 55% of maximal activity, 9.5: about 65% of maximal activity) [Ploux 1992]
Cloning in Lysinibacillus sphaericus: overexpression in Escherichia coli [Ploux 1992]

Protein in Pseudomonas mendocina: Q9ZER2 [Binieda 1999]
Natural substrates and products in Pseudomonas mendocina: ATP + heptanedioate + CoA -> AMP + diphosphate + heptanedioyl-CoA (first enzyme of biotin biosynthesis pathway) [Binieda 1999]
Substrates and products in Pseudomonas mendocina: ATP + heptanedioate + CoA -> AMP + diphosphate + heptanedioyl-CoA (no activity with ethanedioate and pentanedioate) [Binieda 1999]; ATP + hexanedioate + CoA -> AMP + diphosphate + hexanedioyl-CoA (72% activity of that for heptanedioate) [Binieda 1999]; ATP + nonanedioate + CoA -> AMP + diphosphate + nonanedioyl-CoA (18% activity of that for heptanedioate) [Binieda 1999]
KM in Pseudomonas mendocina: Michaelis-Menten kinetic [Binieda 1999]; 0.18 mM for CoA (pH 8.0, 30ºC) [Binieda 1999]; 0.49 mM for heptanedioate (pH 8.0, 30ºC) [Binieda 1999]; 0.72 mM for ATP (pH 8.0, 30ºC) [Binieda 1999]
Specific activity in Pseudomonas mendocina: 77.3 µmol/min/mg (freshly prepared enzyme, pH 8.0, at 30ºC) [Binieda 1999]
Localisation in Pseudomonas mendocina: soluble [Binieda 1999]
Source tissue in Pseudomonas mendocina: cell culture [Binieda 1999]
Subunits in Pseudomonas mendocina: subunit: estimated to be between 74000 and 80000, SDS-PAGE [Binieda 1999]; tetramer (4 * 74643, calculation from sequence of cDNA) [Binieda 1999]
Molecular weight in Pseudomonas mendocina: 74643 Da (4 * 74643, calculation from sequence of cDNA) [Binieda 1999]; 298600 Da (calculated from sequence of cDNA) [Binieda 1999]
pH optimum in Pseudomonas mendocina: 8 (approximately, this value should be considered as a functional pH optimum because of the complex assay system 30ºC) [Binieda 1999]
pI in Pseudomonas mendocina: 5.3 (pH-gradient 6.0-4.0, chromatofocusing) [Binieda 1999]
Cloning in Pseudomonas mendocina: overexpression in Escherichia coli [Binieda 1999]
Purification in Pseudomonas mendocina: anion exchange, gel filtration, chromatofocusing [Binieda 1999]
Application in Pseudomonas mendocina: synthesis (production of biotin) [Binieda 1999]

Protein in Bacillus amyloliquefaciens: bioW (E1UV19) [Estrada 2017]
Natural substrates and products in Bacillus amyloliquefaciens: ATP + 6-carboxyhexanoate + CoA -> AMP + diphosphate + 6-carboxyhexanoyl-CoA [Estrada 2017]
Cofactors in Bacillus amyloliquefaciens: ATP [Estrada 2017]
Metals and ions in Bacillus amyloliquefaciens: Mg2+ (required) [Estrada 2017]
Function in Bacillus amyloliquefaciens: structure-function relationship [Estrada 2017]
Subunits in Bacillus amyloliquefaciens: primary sequence analysis [Estrada 2017]
Crystal structure in Bacillus amyloliquefaciens: crystal structure determination and analysis of wild-type enzyme [Estrada 2017]
Cloning in Bacillus amyloliquefaciens: gene bioW, recombinant expression of His-tagged wild-type and mutant enzymes in Escherichia coli strain Rosetta2 (DE3) [Estrada 2017]
Purification in Bacillus amyloliquefaciens: recombinant His-tagged wild-type and mutant enzymes from Escherichia coli strain Rosetta2 (DE3) by nickel affinity chromatography, tag cleavage through thrombin, and gel filtration [Estrada 2017]
Names used in Bacillus amyloliquefaciens: BaBioW [Estrada 2017]; BioW [Estrada 2017]; Pimeloyl-CoA synthetase [Estrada 2017]

Protein in Pisum sativum: studied in [Gerbling 1994]
Natural substrates and products in Pisum sativum: ATP + heptanedioate + CoA -> ? (first enzyme of biotin biosynthesis pathway) [Gerbling 1994]; ATP + heptanedioate + CoA -> ? (the heptanedioyl-CoA formed in the peroxisomes is directly degraded to acetyl-CoA and malonyl-CoA by the beta-oxidation pathway) [Gerbling 1994]
Substrates and products in Pisum sativum: ATP + heptanedioate + CoA -> AMP + diphosphate + heptanedioyl-CoA [Gerbling 1994]
Metals and ions in Pisum sativum: Mg2+ (required) [Gerbling 1994]
Localisation in Pisum sativum: cytosol [Gerbling 1994]; peroxisome [Gerbling 1994]
Source tissue in Pisum sativum: leaf [Gerbling 1994]
Subunits in Pisum sativum: x * 53000, SDS-PAGE [Gerbling 1994]
Molecular weight in Pisum sativum: 53000 Da (x * 53000, SDS-PAGE) [Gerbling 1994]
pH optimum in Pisum sativum: 8.5 [Gerbling 1994]

Protein in Bacillus subtilis 168: bioW (P53559) [Manandhar 2017, Wang 2017]
Natural substrates and products in Bacillus subtilis 168: ATP + 6-carboxyhexanoate + CoA -> AMP + diphosphate + 6-carboxyhexanoyl-CoA [Manandhar 2017, Wang 2017]
Substrates and products in Bacillus subtilis 168: ATP + glutarate + CoA -> AMP + diphosphate + glutaryl-CoA [Wang 2017]; ATP + heptanoate + CoA -> AMP + diphosphate + heptanoyl-CoA [Wang 2017]; ATP + octanoate + CoA -> AMP + diphosphate + octanoyl-CoA [Wang 2017]; using the pimeloyl-CoA synthetase adenylation fold to synthesize fatty acid thioesters. Azelaic acid is a poor substrate for BioW, substrate specificity and binding structures, overview [Wang 2017]

Protein in Pseudomonas mendocina 35: Q9ZER2 [Binieda 1999]
Natural substrates and products in Pseudomonas mendocina 35: ATP + heptanedioate + CoA -> AMP + diphosphate + heptanedioyl-CoA (first enzyme of biotin biosynthesis pathway) [Binieda 1999]
Substrates and products in Pseudomonas mendocina 35: ATP + heptanedioate + CoA -> AMP + diphosphate + heptanedioyl-CoA (no activity with ethanedioate and pentanedioate) [Binieda 1999]; ATP + hexanedioate + CoA -> AMP + diphosphate + hexanedioyl-CoA (72% activity of that for heptanedioate) [Binieda 1999]; ATP + nonanedioate + CoA -> AMP + diphosphate + nonanedioyl-CoA (18% activity of that for heptanedioate) [Binieda 1999]

Protein in Bacillus subtilis IAM 1193: weak activity [Izumi 1972, Izumi 1974, Bower 1996]
Natural substrates and products in Bacillus subtilis IAM 1193: ATP + heptanedioate + CoA -> ? [Izumi 1974]; ATP + heptanedioate + CoA -> ? (first enzyme of biotin biosynthesis pathway) [Bower 1996]
Substrates and products in Bacillus subtilis IAM 1193: ATP + heptanedioate + CoA -> AMP + diphosphate + heptanedioyl-CoA (product: heptanedioyl-CoA i.e. pimelyl-CoA) [Izumi 1972, Izumi 1974]

Protein in Priestia megaterium NIHB 12: studied in [Izumi 1972, Izumi 1974]
Natural substrates and products in Priestia megaterium NIHB 12: ATP + heptanedioate + CoA -> ? (enzyme is responsible for the first step in biotin biosynthesis by microorganisms) [Izumi 1974]
Substrates and products in Priestia megaterium NIHB 12: ATP + heptanedioate + CoA -> AMP + diphosphate + heptanedioyl-CoA (product: heptanedioyl-CoA i.e. pimelyl-CoA) [Izumi 1972, Izumi 1974]; ADP + heptanedioate + CoA -> AMP + phosphate + heptanedioyl-CoA (85% of the activity relative to ATP) [Izumi 1974]

Protein in Lavandula vera: biotin-overproducing cell line [Baldet 1993]
Natural substrates and products in Lavandula vera: ATP + heptanedioate + CoA -> ? (first enzyme of biotin biosynthesis pathway) [Baldet 1993]
Substrates and products in Lavandula vera: ATP + heptanedioate + CoA -> AMP + diphosphate + heptanedioyl-CoA [Baldet 1993]
Source tissue in Lavandula vera: cell culture [Baldet 1993]

Protein in Enterobacter cloacae / Enterobacter cloacae IAM 1221: weak activity [Izumi 1972]; studied in [Izumi 1974]
Substrates and products in Enterobacter cloacae / Enterobacter cloacae IAM 1221: ATP + heptanedioate + CoA -> AMP + diphosphate + heptanedioyl-CoA (product: heptanedioyl-CoA i.e. pimelyl-CoA) [Izumi 1972, Izumi 1974]

Protein in Kocuria rosea: studied in [Izumi 1972, Izumi 1974]
Substrates and products in Kocuria rosea: ATP + heptanedioate + CoA -> AMP + diphosphate + heptanedioyl-CoA (product: heptanedioyl-CoA i.e. pimelyl-CoA) [Izumi 1972, Izumi 1974]
Metals and ions in Kocuria rosea: Mg2+ (required) [Izumi 1972, Izumi 1974]

Protein in Lysinibacillus sphaericus IFO 3525: studied in [Izumi 1972, Izumi 1974, Ploux 1992]
Substrates and products in Lysinibacillus sphaericus IFO 3525: ATP + heptanedioate + CoA -> AMP + diphosphate + heptanedioyl-CoA (product: heptanedioyl-CoA i.e. pimelyl-CoA) [Izumi 1972, Izumi 1974, Ploux 1992]; ATP + 6-carboxyhexanoate + CoA -> AMP + diphosphate + 6-carboxyhexanoyl-CoA [Ploux 1992]

Protein in Kocuria rosea IFO 3764 / Pseudomonas fluorescens / Pseudomonas fluorescens AKU 0821: studied in [Izumi 1972, Izumi 1974]
Substrates and products in Kocuria rosea IFO 3764 / Pseudomonas fluorescens / Pseudomonas fluorescens AKU 0821: ATP + heptanedioate + CoA -> AMP + diphosphate + heptanedioyl-CoA (product: heptanedioyl-CoA i.e. pimelyl-CoA) [Izumi 1972, Izumi 1974]

Protein in Devosia riboflavina / Devosia riboflavina IFO 3140 / Kocuria rosea IAM 1257: studied in [Izumi 1974]
Substrates and products in Devosia riboflavina / Devosia riboflavina IFO 3140 / Kocuria rosea IAM 1257: ATP + heptanedioate + CoA -> AMP + diphosphate + heptanedioyl-CoA (product: heptanedioyl-CoA i.e. pimelyl-CoA) [Izumi 1974]

Protein in Escherichia coli: strain AKU 0007 [Izumi 1974]
Substrates and products in Escherichia coli: ATP + heptanedioate + CoA -> AMP + diphosphate + heptanedioyl-CoA (product: heptanedioyl-CoA i.e. pimelyl-CoA) [Izumi 1974]

Protein in Klebsiella aerogenes: strain AKU 0022, strain IFO 3317, strain IFO 12010 [Izumi 1974]
Substrates and products in Klebsiella aerogenes: ATP + heptanedioate + CoA -> AMP + diphosphate + heptanedioyl-CoA (product: heptanedioyl-CoA i.e. pimelyl-CoA) [Izumi 1974]

Protein in Bacillus amyloliquefaciens ATCC 23350 / DSM 7 / BCRC 11601 / NBRC 15535 / NRRL B-14393: bioW (E1UV19) [Estrada 2017]
Natural substrates and products in Bacillus amyloliquefaciens ATCC 23350 / DSM 7 / BCRC 11601 / NBRC 15535 / NRRL B-14393: ATP + 6-carboxyhexanoate + CoA -> AMP + diphosphate + 6-carboxyhexanoyl-CoA [Estrada 2017]

References:
[Izumi 1972] Izumi, Y.; Morita, H.; Sato, K.; Tani, Y.; Ogata, K. Synthesis of biotin-vitamers from pimelic acid and coenzyme A by cell-free extracts of various bacteria (1972), Biochim. Biophys. Acta, 264, 210-213.
[Izumi 1974] Izumi, Y.; Morita, H.; Tani, Y.; Ogata, K. The pimelyl-CoA synthetase responsible for the first step in biotin biosynthesis by microorganisms (1974), Agric. Biol. Chem., 38, 2257-2262.
[Baldet 1993] Baldet, P.; Gerbling, H.; Axiotis, S.; Douce, R. Biotin biosynthesis in higher plant cells. Identification of intermediates (1993), Eur. J. Biochem., 217, 479-485.
[Ploux 1992] Ploux, O.; Soularue, P.; Marquet, A.; Gloeckler, R.; Lemoine, Y. Investigation of the first step of biotin biosynthesis in Bacillus sphaericus. Purification and characterization of the pimeloyl-CoA synthetase, and uptake of pimelate (1992), Biochem. J., 287, 685-690.
[Gerbling 1994] Gerbling, H.; Axiotis, S.; Douce, R. A new acyl-CoA synthetase, located in higher plant cytosol (1994), J. Plant Physiol., 143, 561-564.
[Bower 1996] Bower, S.; Perkins, J.B.; Yocum, R.R.; Howitt, C.L.; Rahaim, P.; Pero, J. Cloning, sequencing, and characterization of the Bacillus subtilis biotin biosynthetic operon (1996), J. Bacteriol., 178, 4122-4130.
[Binieda 1999] Binieda, A.; Fuhrmann, M.; Lehner, B.; Rey-Berthod, C.; Frutiger-Hughes, S.; Hughes, G.; Shaw, N.M. Purification, characterization, DNA sequence and cloning of a pimeloyl-CoA synthetase from Pseudomonas mendocina 35 (1999), Biochem. J., 340, 793-801.
[Manandhar 2017] Manandhar, M.; Cronan, J.E. Pimelic acid, the first precursor of the Bacillus subtilis biotin synthesis pathway, exists as the free acid and is assembled by fatty acid synthesis (2017), Mol. Microbiol., 104, 595-607 .
[Wang 2017] Wang, M.; Moynie, L.; Harrison, P.J.; Kelly, V.; Piper, A.; Naismith, J.H.; Campopiano, D.J. Using the pimeloyl-CoA synthetase adenylation fold to synthesize fatty acid thioesters (2017), Nat. Chem. Biol., 13, 660-667 .
[Estrada 2017] Estrada, P.; Manandhar, M.; Dong, S.H.; Deveryshetty, J.; Agarwal, V.; Cronan, J.E.; Nair, S.K. The pimeloyl-CoA synthetase BioW defines a new fold for adenylate-forming enzymes (2017), Nat. Chem. Biol., 13, 668-674 .